Left side:
- 4-nitrobenzaldehyde: CHEBI:66926; formula C7H5NO3, charge 0; SMILES O=Cc1ccc([N+](=O)[O-])cc1
- NADPH [NADPH(4−)]: CHEBI:57783; formula C21H26N7O17P3, charge -4; SMILES NC(=O)C1=CN([C@@H]2O[C@H](COP(=O)([O-])OP(=O)([O-])OC[C@H]3O[C@@H](n4cnc5c(N)ncnc54)[C@H](OP(=O)([O-])[O-])[C@@H]3O)[C@@H](O)[C@H]2O)C=CC1
- H(+) [hydron]: CHEBI:15378; formula H, charge 1; SMILES [H+]
Right side:
- 4-nitrobenzyl alcohol: CHEBI:41214; formula C7H7NO3, charge 0; SMILES O=[N+]([O-])c1ccc(CO)cc1
- NADP(+) [NADP(3−)]: CHEBI:58349; formula C21H25N7O17P3, charge -3; SMILES NC(=O)c1ccc[n+]([C@@H]2O[C@H](COP(=O)([O-])OP(=O)([O-])OC[C@H]3O[C@@H](n4cnc5c(N)ncnc54)[C@H](OP(=O)([O-])[O-])[C@@H]3O)[C@@H](O)[C@H]2O)c1
Reaction SMILES (left to right): [H]C(=O)C1=CC=C([N+](=O)[O-])C=C1.NC(=O)C1=CN([C@@H]2O[C@H](COP(=O)([O-])OP(=O)([O-])OC[C@H]3O[C@@H](N4C=NC5=C4N=CN=C5N)[C@H](OP(=O)([O-])[O-])[C@@H]3O)[C@@H](O)[C@H]2O)C=CC1.[H+]>>O=[N+]([O-])C1=CC=C(CO)C=C1.NC(=O)C1=CC=C[N+]([C@@H]2O[C@H](COP(=O)([O-])OP(=O)([O-])OC[C@H]3O[C@@H](N4C=NC5=C4N=CN=C5N)[C@H](OP(=O)([O-])[O-])[C@@H]3O)[C@@H](O)[C@H]2O)=C1
Status: approved, chemically balanced.

Enzymes curated in Swiss-Prot (1 proteins, 1 organisms):
- Bos taurus (Bovine): AKR1C3, Aldo-keto reductase family 1 member C3 (P05980; physiological direction left-to-right; experimental; PMID:1339268)

Literature: PMID:1597188

These participants make up RHEA:63496: 4-nitrobenzaldehyde + NADPH + H(+) = 4-nitrobenzyl alcohol + NADP(+)
Gene Ontology function: GO:0008106 alcohol dehydrogenase (NADP+) activity
Cross-references: EcoCyc RXN0-5141; MetaCyc RXN0-5141
Specific form of: a primary alcohol + NADP(+) = an aldehyde + NADPH + H(+) (RHEA:15937)
